Inhibition of the canonical mTORC1 signaling via phosphorylation of RPTOR by PKA (PRKACA and PRKACB) (Human)
GO-CAM causal activity model. Organism: Homo sapiens.

Activities in causal order:
1. protein serine/threonine kinase activator activity, enabled by RHEB [direct assay: PMID 15854902, PMID 29236692]
   input: MTOR [PMID 15854902, PMID 29236692]
   occurs in: lysosomal membrane [PMID 24529379]
   part of: positive regulation of TORC1 signaling (part of cellular response to nutrient levels) [PMID 29236692]
   directly positively regulates (+) step 5 (MTOR protein serine/threonine kinase activity) [direct assay: PMID 15854902, PMID 29236692]
2. cAMP-dependent protein kinase activity, enabled by PRKACA [direct assay: PMID 31112131]
   input: RPTOR [PMID 31112131]
   part of: negative regulation of TORC1 signaling [PMID 31112131]
   directly negatively regulates (-) step 4 (RPTOR enzyme-substrate adaptor activity) [direct assay: PMID 31112131]
3. cAMP-dependent protein kinase activity, enabled by PRKACB [direct assay: PMID 31112131]
   input: RPTOR [PMID 31112131]
   part of: negative regulation of TORC1 signaling [PMID 31112131]
   directly negatively regulates (-) step 4 (RPTOR enzyme-substrate adaptor activity) [direct assay: PMID 31112131]
4. enzyme-substrate adaptor activity, enabled by RPTOR [direct assay: PMID 12747827]
   occurs in: lysosomal membrane [PMID 31601764]
   part of: TORC1 signaling (part of cellular response to nutrient levels) [PMID 12747827]
   directly positively regulates (+) step 5 (MTOR protein serine/threonine kinase activity) [direct assay: PMID 12747827]
5. protein serine/threonine kinase activity, enabled by MTOR [direct assay: PMID 29750193]
   occurs in: lysosomal membrane [PMID 30956113]
   part of: TORC1 signaling (part of cellular response to nutrient levels) [PMID 29750193]

Gene products: MTOR, PRKACA, PRKACB, RHEB, RPTOR